Protein AroM (aroM, b0390, UniProt P0AE28)

Organism: Escherichia coli K-12 MG1655
General function: aromatic amino acid family biosynthetic process
Specific function: This protein of unknown function is encoded by a gene that cotranscribes with the aroL gene, which codes for shikimate kinase II.

Gene Ontology
Function: aromatic amino acid family biosynthetic process